Organism: Mus musculus
Source: TRRUST v2
Content: regulatory links found by sentence-based text mining and checked by hand

Targets, direction not stated (2):
- Trp53 (transformation related protein 53): PMID 7651743
- Trp73 (transformation related protein 73): PMID 11466610

Transcription factor: Abl1 (Abl proto-oncogene 1, non-receptor tyrosine kinase)
